Protein network and pathway structure for biologically informative priors in the synthetic response data study
Integrating biological knowledge into variable selection: an empirical Bayes approach with an application in cancer biology. Steven M Hill, et al. BMC Bioinformatics. 2012;13:94-94. PMC3503557, F2

Protein network and pathway structure for biologically informative priors in the synthetic response data study. Responses were generated from published phospho-proteomic data [] consisting of 11 proteins and 853 samples (baseline data only). Network structure shown here is based on that given in Sachs et al.[] and reflects current knowledge of signalling interactions. Proteins were divided into four pathways, denoted by node colours red, blue, green and yellow. The grey nodes are each members of all four pathways.

Text mining of the figure suggests these Homo sapiens genes: MAPK14, PRKAR2A, MAP2K1, PLCG1, ARAF, MAPK11, BRAF, MAPK13, PRKCZ, MAPK10, MAPK9, MAPK8, PRKCB, RAF1, PRKAR2B, MAPK1, AKT2, PRKD3, PRKCA, MAPK3, PLCG2, AKT3, PRKACB, PRKCG, PRKAR1B, PRKCQ, PRKACA, PRKCE, MAPK12, PRKAR1A, AKT1, PRKACG, PRKCD, PRKCI, PRKCH
